One subsystem of Published model mus_musculus, a genome-scale metabolic model of an organism that the file does not name: 55 reactions.
The model file names no subsystems; reactions are grouped by the subsystem or pathway that their identifiers have in BiGG, VMH, KEGG or MetaCyc, so a group may be only a fragment of its pathway.

1. L-Tyrosine:oxygen oxidoreductase
   Oxygen + L-Tyrosine => H2O + 3,4-Dihydroxy-L-phenylalanine  (cytosol)

2. 3-Hydroxy-L-tyrosine carboxy-lyase
   3,4-Dihydroxy-L-phenylalanine => CO2 + 4-(2-Aminoethyl)-1,2-benzenediol  (cytosol)

3. 3,4-Dihydroxyphenetylamine,ascorbate:oxygen oxidoreductase
   Oxygen + Ascorbate + 4-(2-Aminoethyl)-1,2-benzenediol => H2O + Dehydroascorbate + L-Noradrenaline  (cytosol)

4. 4-[(1R)-2-Amino-1-hydroxyethyl]-1,2-benzenediol:oxygen
   H2O + Oxygen + L-Noradrenaline => NH3 + H2O2 + 3,4-Dihydroxymandelaldehyde  (cytosol)

5. 3,4-Dihydroxyphenylethyleneglycol:NAD+ oxidoreductase
   3,4-Dihydroxyphenylethyleneglycol <=> NADH + 3,4-Dihydroxymandelaldehyde  (cytosol)

6. 3,4-Dihydroxymandelaldehyde:NAD+ oxidoreductase
   H2O + 3,4-Dihydroxymandelaldehyde <=> NADH + H+ + 3,4-Dihydroxymandelate  (cytosol)

7. 3,4-Dihydroxymandelaldehyde:NADP+ oxidoreductase
   H2O + 3,4-Dihydroxymandelaldehyde <=> NADPH + H+ + 3,4-Dihydroxymandelate  (cytosol)

8. S-Adenosyl-L-methionine:catechol O-methyltransferase
   S-Adenosyl-L-methionine + 3,4-Dihydroxymandelate => S-Adenosyl-L-homocysteine + 3-Methoxy-4-hydroxymandelate  (cytosol)

9. S-Adenosyl-L-methionine:phenylethanolamine N-methyltransferase
   S-Adenosyl-L-methionine + L-Noradrenaline => S-Adenosyl-L-homocysteine + L-Adrenaline  (cytosol)

10. 4-[(1R)-1-Hydroxy-2-(methylamino)ethyl]-1,2-benzenediol:oxygen
   H2O + Oxygen + L-Adrenaline => H2O2 + Methylamine + 3,4-Dihydroxymandelaldehyde  (cytosol)

11. S-Adenosyl-L-methionine:catechol O-methyltransferase
   S-Adenosyl-L-methionine + L-Adrenaline => S-Adenosyl-L-homocysteine + L-Metanephrine  (cytosol)

12. L-Metanephrine:oxygen oxidoreductase (deaminating)
   H2O + Oxygen + L-Metanephrine => H2O2 + Methylamine + 3-Methoxy-4-hydroxyphenylglycolaldehyde  (cytosol)

13. 3-Methoxy-4-hydroxyphenylglycolaldehyde:NAD+ oxidoreductase
   H2O + 3-Methoxy-4-hydroxyphenylglycolaldehyde => NADH + H+ + 3-Methoxy-4-hydroxymandelate  (cytosol)

14. 3-Methoxy-4-hydroxyphenylglycolaldehyde:NADP+ oxidoreductase
   H2O + 3-Methoxy-4-hydroxyphenylglycolaldehyde => NADPH + H+ + 3-Methoxy-4-hydroxymandelate  (cytosol)

15. S-Adenosyl-L-methionine:catechol O-methyltransferase
   S-Adenosyl-L-methionine + L-Noradrenaline => S-Adenosyl-L-homocysteine + L-Normetanephrine  (cytosol)

16. L-Normetanephrine:oxygen oxidoreductase (deaminating)
   H2O + Oxygen + L-Normetanephrine => NH3 + H2O2 + 3-Methoxy-4-hydroxyphenylglycolaldehyde  (cytosol)

17. 4-(2-Aminoethyl)-1,2-benzenediol:oxygen
   H2O + Oxygen + 4-(2-Aminoethyl)-1,2-benzenediol => NH3 + H2O2 + 3,4-Dihydroxyphenylacetaldehyde  (cytosol)

18. 3,4-Dihydroxyphenylacetaldehyde:NAD+ oxidoreductase
   H2O + 3,4-Dihydroxyphenylacetaldehyde <=> NADH + H+ + 3,4-Dihydroxyphenylacetate  (cytosol)

19. 3,4-Dihydroxyphenylacetaldehyde:NADP+ oxidoreductase
   H2O + 3,4-Dihydroxyphenylacetaldehyde <=> NADPH + H+ + 3,4-Dihydroxyphenylacetate  (cytosol)

20. S-Adenosyl-L-methionine:catechol O-methyltransferase
   S-Adenosyl-L-methionine + 3,4-Dihydroxyphenylacetate => S-Adenosyl-L-homocysteine + Homovanillate  (cytosol)

21. S-Adenosyl-L-methionine:catechol O-methyltransferase
   S-Adenosyl-L-methionine + 4-(2-Aminoethyl)-1,2-benzenediol => S-Adenosyl-L-homocysteine + 3-Methoxytyramine  (cytosol)

22. 3-Methoxytyramine:oxygen oxidoreductase (deaminating)
   H2O + Oxygen + 3-Methoxytyramine => NH3 + H2O2 + 3-Methoxy-4-hydroxyphenylacetaldehyde  (cytosol)

23. 3-Methoxy-4-hydroxyphenylacetaldehyde:NAD+ oxidoreductase
   H2O + 3-Methoxy-4-hydroxyphenylacetaldehyde => NADH + H+ + Homovanillate  (cytosol)

24. 3-Methoxy-4-hydroxyphenylacetaldehyde:NADP+ oxidoreductase
   H2O + 3-Methoxy-4-hydroxyphenylacetaldehyde => NADPH + H+ + Homovanillate  (cytosol)

25. L-Tyrosine carboxy-lyase
   L-Tyrosine => CO2 + Tyramine  (cytosol)

26. Tyramine:oxygen oxidoreductase(deaminating)(flavin-containing)
   H2O + Oxygen + Tyramine => NH3 + H2O2 + 4-Hydroxyphenylacetaldehyde  (cytosol)

27. 4-Hydroxyphenylacetaldehyde:NAD+ oxidoreductase
   H2O + 4-Hydroxyphenylacetaldehyde => NADH + H+ + 4-Hydroxyphenylacetate  (cytosol)

28. 4-Hydroxyphenylacetaldehyde:NADP+ oxidoreductase
   H2O + 4-Hydroxyphenylacetaldehyde <=> NADPH + H+ + 4-Hydroxyphenylacetate  (cytosol)

29. L-Tyrosine,tetrahydrobiopterin:oxygen oxidoreductase
   Oxygen + L-Tyrosine + Tetrahydrobiopterin => H2O + Dihydrobiopterin + 3,4-Dihydroxy-L-phenylalanine  (cytosol)

30. L-Tyrosine,L-dopa:oxygen oxidoreductase
   Oxygen + L-Tyrosine => H2O + Dopaquinone  (cytosol)

31. Tyramine:oxygen oxidoreductase(deaminating)(flavin-containing)
   H2O_mt [cytosol] + Oxygen_mt [cytosol] + Tyramine_mt [mitochondria] => NH3_mt [cytosol] + H2O2_mt [mitochondria] + 4-Hydroxyphenylacetaldehyde_mt [mitochondria]

32. Homogentisate:oxygen 1,2-oxidoreductase (decyclizing)
   Oxygen + Homogentisate => 4-Maleylacetoacetate  (cytosol)

33. 4-Maleylacetoacetate cis-trans-isomerase
   4-Maleylacetoacetate => 4-Fumarylacetoacetate  (cytosol)

34. 4-Fumarylacetoacetate fumarylhydrola
   H2O + 4-Fumarylacetoacetate => Fumarate + Acetoacetate  (cytosol)

35. 4-[(1R)-2-Amino-1-hydroxyethyl]-1,2-benzenediol:oxygen
   H2O_mt [cytosol] + Oxygen_mt [cytosol] + L-Noradrenaline_mt [mitochondria] => NH3_mt [cytosol] + H2O2_mt [mitochondria] + 3,4-Dihydroxymandelaldehyde_mt [mitochondria]

36. rxn01920
   H2O + Oxygen + Gentisate aldehyde => H2O2 + 2,5-Dihydroxybenzoate  (cytosol)

37. 4-[(1R)-1-Hydroxy-2-(methylamino)ethyl]-1,2-benzenediol:oxygen
   H2O_mt [cytosol] + Oxygen_mt [cytosol] + L-Adrenaline_mt [mitochondria] => H2O2_mt [mitochondria] + Methylamine_mt [mitochondria] + 3,4-Dihydroxymandelaldehyde_mt [mitochondria]

38. 3-(4-Hydroxyphenyl)pyruvate keto-enol-isomerase
   3-(4-Hydroxyphenyl)pyruvate <=> 2-Hydroxy-3-(4-hydroxyphenyl)propenoate  (cytosol)

39. Iodide:hydrogen-peroxide oxidoreductase
   L-Tyrosine + Iodine => 3-Iodo-L-tyrosine + HI  (cytosol)

40. Iodide:hydrogen-peroxide oxidoreductase
   H2O2 + 3,5-Diiodo-L-tyrosine + 3-Iodo-L-tyrosine => 2 H2O + 2-Aminoacrylate + Triiodothyronine  (cytosol)

41. Iodide:hydrogen-peroxide oxidoreductase
   Iodine + 3-Iodo-L-tyrosine => 3,5-Diiodo-L-tyrosine + HI  (cytosol)

42. Iodide:hydrogen-peroxide oxidoreductase
   H2O2 + 2 3,5-Diiodo-L-tyrosine => 2 H2O + O-(4-Hydroxy-3,5-diidophenyl)-3,5-diiodo-L-tyrosine + 2-Aminoacrylate  (cytosol)

43. L-Dopachrome delta7-delta2-isomerase
   L-Dopachrome => 5,6-Dihydroxyindole-2-carboxylate  (cytosol)

44. L-Dopachrome:oxygen oxidoreductase
   L-Dopachrome => CO2 + 5,6-Dihydroxyindole  (cytosol)

45. 5,6-Dihydroxyindole:oxygen oxidoreductase
   Oxygen + 2 5,6-Dihydroxyindole => 2 H2O + 2 Indole-5,6-quinone  (cytosol)

46. rxn02771
   S-Adenosyl-L-methionine + N-Methyltyramine => S-Adenosyl-L-homocysteine + Hordenine  (cytosol)

47. rxn02885
   2-Hydroxyhepta-2,4-dienedioate_mt => 2-Oxohept-3-enedioate_mt  (mitochondria)

48. rxn02885
   2-Hydroxyhepta-2,4-dienedioate => 2-Oxohept-3-enedioate  (cytosol)

49. 4-(2-Aminoethyl)-1,2-benzenediol:oxygen
   H2O_mt [cytosol] + Oxygen_mt [cytosol] + 4-(2-Aminoethyl)-1,2-benzenediol_mt [mitochondria] => NH3_mt [cytosol] + H2O2_mt [mitochondria] + 3,4-Dihydroxyphenylacetaldehyde_mt [mitochondria]

50. rxn03268
   Glycine_mt [cytosol] + 4-Hydroxyphenylacetyl-CoA_mt [mitochondria] => CoA_mt [mitochondria] + 4-Hydroxyphenylacetylglycine_mt [mitochondria]

51. rxn03268
   Glycine + 4-Hydroxyphenylacetyl-CoA => 4-Hydroxyphenylacetylglycine  (cytosol)

52. S-Adenosyl-L-methionine:catechol O-methyltransferase
   S-Adenosyl-L-methionine + 3,4-Dihydroxyphenylethyleneglycol => S-Adenosyl-L-homocysteine + 3-Methoxy-4-hydroxyphenylethyleneglycol  (cytosol)

53. 3-Methoxytyramine:oxygen oxidoreductase (deaminating)
   H2O_mt [cytosol] + Oxygen_mt [cytosol] + 3-Methoxytyramine_mt [mitochondria] => NH3_mt [cytosol] + H2O2_mt [mitochondria] + 3-Methoxy-4-hydroxyphenylacetaldehyde_mt [mitochondria]

54. L-Normetanephrine:oxygen oxidoreductase (deaminating)
   H2O_mt [cytosol] + Oxygen_mt [cytosol] + L-Normetanephrine_mt [mitochondria] => NH3_mt [cytosol] + H2O2_mt [mitochondria] + 3-Methoxy-4-hydroxyphenylglycolaldehyde_mt [mitochondria]

55. L-Metanephrine:oxygen oxidoreductase (deaminating)
   H2O_mt [cytosol] + Oxygen_mt [cytosol] + L-Metanephrine_mt [mitochondria] => H2O2_mt [mitochondria] + Methylamine_mt [mitochondria] + 3-Methoxy-4-hydroxyphenylglycolaldehyde_mt [mitochondria]

Subsystem: Tyrosine metabolism